cdh7a (ZFIN:ZDB-GENE-061019-3)
GO-CAM causal activity model. Organism: Danio rerio.

Annotated activities:
- cdh7a acts causally upstream of or within notochord development [mutant phenotype: PMID 18665394]
- cdh7a acts causally upstream of or within notochord cell differentiation [mutant phenotype: PMID 18665394]